Glycan: (Gal)2 (GlcNAc)4 (Man)3 (Neu5Ac)1 (Neu5Gc)1
KEGG glycan G03913

Properties
* Mass: 2240
* Composition: (Gal)2 (GlcNAc)4 (Man)3 (Neu5Ac)1 (Neu5Gc)1

Cross-references
* CCSD
* GlyTouCan: G92386GP
* JCGGDB: JCGG-STR010552
